Organism: Homo sapiens

Regulation collected from pathway and interaction resources:
- CNTF (Ciliary neurotrophic factor) activates [this gene product] [CellCall, CellTalkDB, DIP, DLRP, EMBRACE, Fantom5, Guide2Pharma, HINT, HPMR, HPRD, IntAct, Lit-BM-17, Ramilowski2015, SIGNOR, STRING, SignaLink3, UniProt, Wang, connectomeDB2020, iTALK; PMID 10812968, 7810882, 8627290, 7539796, 18775332, 20584990, 36930708, 10966616, 23331499, 8081242]
- CLCF1 (Cardiotrophin-like cytokine factor 1) activates [this gene product] [CellTalkDB, EMBRACE, Fantom5, Guide2Pharma, HINT, HPMR, HPRD, Ramilowski2015, SIGNOR, STRING, Wang, connectomeDB2020, iTALK; PMID 10966616, 36930708, 11285233, 11294841]
- CRLF1 (Cytokine receptor-like factor 1) activates [this gene product] [Guide2Pharma, HINT, HPRD, connectomeDB2020; PMID 10966616, 26858303, 23355913]
- KRTAP4-12 (Keratin-associated protein 4-12) acts on [this gene product] [Cellinker, Fantom5, HPRD, Ramilowski2015, SPIKE, iTALK; PMID 16189514, 16713569]
- CLCF1+CRLF1 complex acts on [this gene product] [Baccin2019; PMID 16782820]
- NCR3 (Natural cytotoxicity triggering receptor 3) acts on [this gene product] [Cellinker, Wojtowicz2020; PMID 32822567]
- SORL1 (Sortilin-related receptor) acts on [this gene product] [Cellinker, IntAct; PMID 26858303]
- Signalling regulators without a cited paper, each inhibits [this gene product]: CBL, CBLB, CBLC, PTPN6, SOCS1, SOCS2, SOCS3, SOCS4, SOCS5, SOCS7 [Wang]
- Signalling regulators without a cited paper, each activates [this gene product]: ZNF384 [Wang]
- hsa-miR-708 targets the mRNA of [this gene product] [miRTarBase; PMID 23970374]
- Binding partners, no direction known: ABL1 [DOMINO, SPIKE; PMID 17474147]; APPBP2 [HPRD, SPIKE; PMID 16189514]; CRK [DOMINO, SPIKE; PMID 17474147]; FYN [DOMINO, SPIKE; PMID 17474147]; IL6ST [HINT, HPRD, Wang; PMID 12707266, 36930708, 11285233]; LIFR [BioGRID, HINT, HPRD, Wang; PMID 11943154, 12707266, 11285233]; NCK1 [DOMINO, SPIKE; PMID 17474147]; PLSCR1 [HPRD, SPIKE; PMID 16189514, 16713569]

Intercellular roles and location: adhesion, cell adhesion, cell surface, extracellular, intracellular, matrix adhesion, plasma membrane, plasma membrane peripheral, plasma membrane transmembrane, receptor, transmembrane, transmembrane predicted
SignaLink pathways: JAK/STAT

Target: CNTFR
Identifier: P26992
Protein name: Ciliary neurotrophic factor receptor subunit alpha